Type II transmembrane serine proteases
Organism: Homo sapiens
Source: HGNC, mainclass

Members (18):
CORIN, HPN, ST14, TMPRSS11A, TMPRSS11B, TMPRSS11D, TMPRSS11E, TMPRSS11F, TMPRSS12, TMPRSS13, TMPRSS15, TMPRSS2, TMPRSS3, TMPRSS4, TMPRSS5, TMPRSS6, TMPRSS7, TMPRSS9